MIBiG BGC0003152: 2-acetyl-1,3,6,8- tetrahydroxynaphthalene

Organism: Strongylocentrotus purpuratus  (NCBI taxon 7668)
Biosynthetic class: PKS, Type I (cyclases ACP, KS)
Locus: XM_788471, positions 1-9100. Evidence linking the locus to the compound: Heterologous expression [doi:10.1021/jacs.2c01416]
Annotation: completeness unknown, quality medium, entry pending.

Compounds
2-acetyl-1,3,6,8- tetrahydroxynaphthalene: also called ATHN; C12H10O5, 234.2000 Da; structure evidence: Mass spectrometry [doi:10.1021/jacs.2c01416]

Genes, in cluster order
LOC588806 (XP_793564.3; 2424 aa, + strand): probable polyketide synthase 1. predicted role: biosynthetic; domain order PKS_KS(Hybrid-KS) - PKS_AT - PKS_DH - cMT - PKS_ER - PKS_KR - PKS_PP

References: doi:10.1021/jacs.2c01416